Regulator: PHIP (PHIP subunit of CUL4-Ring ligase complex)
Species: Homo sapiens
Database: CollecTRI2
Regulator class: candidate transcription cofactor
Content: signed links from curated resources and from text mining of abstracts (ExTRI2); counts in brackets are statements of an increase or a decrease

Activated targets (10):
- TLN1 (talin 1): ExTRI2; PMID 29866840
- PRL (prolactin): ExTRI2 (2 up, 0 down); PMID 17909072
- ZYX (zyxin): ExTRI2; PMID 32273388
- CCND1 (cyclin D1): ExTRI2; PMID 29866840
- AKT1 (AKT serine/threonine kinase 1): ExTRI2; PMID 29866840
- VEGFA (vascular endothelial growth factor A): ExTRI2 (2 up, 0 down); PMID 24005052, 32273388
- CCND2 (cyclin D2): ExTRI2; PMID 17636024
- HIF1A (hypoxia inducible factor 1 subunit alpha): ExTRI2; PMID 24005052
- PGR (progesterone receptor): ExTRI2; PMID 17909072
- ESR1 (estrogen receptor 1): ExTRI2; PMID 16533016

Repressed targets (2):
- POMC (proopiomelanocortin): ExTRI2 (2 up, 1 down); PMID 32492392
- SLC22A8 (solute carrier family 22 member 8): ExTRI2 (1 up, 1 down); PMID 28629854

Targets with no sign in the literature, given a positive sign by the database's default rules (4):
- DTL (denticleless E3 ubiquitin protein ligase adapter): ExTRI2; PMID 37940188
- APC (APC regulator of Wnt signaling pathway): ExTRI2; PMID 8561861, 8807149, 9202738
- HPRT1 (hypoxanthine phosphoribosyltransferase 1): ExTRI2; PMID 8807149, 9202738, 11774364
- B4GALNT2 (beta-1,4-N-acetyl-galactosaminyltransferase 2 (SID blood group)): ExTRI2; PMID 8921513
